PI3K/AKT pathway
Rationale-based therapeutic combinations with PI3K inhibitors in cancer treatment. Pau Castel, et al. Mol Cell Oncol. 2014 Jul-Sep;1(3):e963447. PMC4904898, Figure 2

The PI3K/AKT pathway. Main transduction signals of the PI3K pathway. Blue phospholipids indicate PIP3 second messenger. Arrows indicate activation while bars represent inhibition. Red bars show pharmacologic targets of the pathway. Images were taken from Servier Medical Art.

Automatic matches of the figure's words to Homo sapiens gene names (unchecked): RICTOR, PDK1, MTOR, PTEN, TSC2, TSC1, RHEB
